IARS2: innate immunity interactions
Curated in InnateDB. Organism: Homo sapiens.

- ADRB2 physically associates with IARS2 (physical association). coimmunoprecipitation, epithelial cell, embryonic kidney cell line, PMID 23798571